A human disease entry

## Genes
TREX1 (three prime repair exonuclease 1)

## Pathways
Cytosolic DNA-sensing pathway (hsa04623)

## Networks
CGAS-STING signaling (nt06520)

This disease is Retinal vasculopathy with cerebral leukodystrophy.
KEGG disease H01000
Category: Nervous system disease

Retinal vasculopathy with cerebral leukodystrophy (RVCL) is a rare autosomal dominant microvascular endotheliopathy with middle-age onset. At around the age of 45, affected individuals may develop retinal and cerebral dysfunction. Death occurs in most cases within 10 years of the first symptoms appearing. The disease-causing mutations of TREX1 lead to truncation and abnormal localization of the 3'-5' exonuclease.

## Classification
Human diseases in ICD-11 classification > 09 Diseases of the visual system > Disorders of the eyeball posterior segment > Disorders of the retina > 9B78  Certain specified retinal disorders
Pathway-based classification of diseases > Immune system > nt06520  CGAS-STING signaling

## Cross-references
ICD-11: 9B78.0
MeSH: C566007
OMIM: 192315

## References
Richards A et al. C-terminal truncations in human 3'-5' DNA exonuclease TREX1 cause autosomal dominant retinal vasculopathy with cerebral leukodystrophy. Nat Genet 39:1068-70 (2007) PMID:17660820 [gene, descrition]
Lehtinen DA et al. The TREX1 double-stranded DNA degradation activity is defective in dominant mutations associated with autoimmune disease. J Biol Chem 283:31649-56 (2008) doi:10.1074/jbc.M806155200
Stetson DB et al. Trex1 prevents cell-intrinsic initiation of autoimmunity. Cell 134:587-98 (2008) doi:10.1016/j.cell.2008.06.032
